# RHEB
Organism: Homo sapiens

Complexes listed under this subunit:
- RHEB x2 [PDB; PDB:6bt0, PDB:5yxh, PDB:3sea, PDB:6bsx, PDB:7btc, PDB:7bta]